ALDH1A2 (aldehyde dehydrogenase 1 family, member A2)
Signalling relations curated in SPIKE. Organism: Homo sapiens.

Upstream: PSIP1 activates (+) ALDH1A2 by transcription regulation [Fatma 2004, PMID 15238362]
Interacts with: UBE2D4 (Y2H) [PMID 19549727]